Reaction: NADP+ + (15S)-15-Hydroxy-5,8,11-cis-13-trans-eicosatetraenoate <-> H+ + NADPH + 15-Oxo-5,8,11-cis-13-trans-eicosatetraenoate (SABIO-RK)